Relations of Homo sapiens CYP2D7 in Comparative Toxicogenomics Database, through Pathway Commons

CYP2D7 is affected by acrylamide [PMID 32763439]; aristolochic acid A [PMID 33212167]; deguelin [PMID 33512557]; fipronil [PMID 28991164]; picoxystrobin [PMID 33512557]; valproic acid [PMID 29154799].